An enzyme class
Reactions measured:
- ATP + Holo-[acyl-carrier protein] + Alanine <-> Diphosphate + AMP + Alanyl-[acyl-carrier protein]
- ATP + Glycine + Holo-[acyl-carrier protein] <-> Diphosphate + AMP + Glycyl-[acyl-carrier protein]
- ATP + Alanine <-> Diphosphate + Alanyl-AMP
- ATP + Glycine <-> Diphosphate + Glycyl-AMP
- ATP + Serine <-> Diphosphate + Serinyl-AMP
- ATP + Proline <-> Diphosphate + Prolyl-AMP
- ATP + Glutamate <-> Diphosphate + Glutamyl-AMP

EC 6.2.1.n2, Amino acid--[acyl-carrier-protein] ligase (SABIO-RK enzyme)
Other names: EC Classification 6.2.1.n2
Class: Ligases > Forming carbon-sulfur bonds > Acid--thiol ligases